CPD-19329 (cpd37168) in ModelSEED biochemistry

formula C145H259N12O69P8R, charge -2; SMILES *O[C@@H]1[C@H](O)[C@@H](NC(C)=O)[C@@H](O[C@H]2[C@@H](O)[C@@H](COP(=O)([O-])OCC[N+](C)(C)C)O[C@@H](OC[C@H](O)[C@H](O)[C@H](O)COP(=O)([O-])OC[C@H]3O[C@@H](O[C@H]4[C@@H]([NH3+])[C@@H](C)O[C@H](O[C@@H]5[C@H](O)[C@@H](NC(C)=O)[C@@H](O[C@H]6[C@@H](O)[C@@H](COP(=O)([O-])OCC[N+](C)(C)C)O[C@@H](OC[C@H](O)[C@H](O)[C@H](O)COP(=O)([O-])OC[C@H]7O[C@@H](O[C@H]8[C@@H]([NH3+])[C@@H](C)O[C@@H](OP(=O)([O-])OP(=O)([O-])OC/C=C(/C)CC/C=C(/C)CC/C=C(/C)CC/C=C(/C)CC/C=C(/C)CC/C=C(/C)CC/C=C(/C)CC/C=C(/C)CC/C=C(\C)CC/C=C(\C)CCC=C(C)C)[C@@H]8NC(C)=O)[C@H](O)[C@@H](O)[C@@H]7O)[C@@H]6NC(C)=O)O[C@@H]5COP(=O)([O-])OCC[N+](C)(C)C)[C@@H]4NC(C)=O)[C@H](O)[C@@H](O)[C@@H]3O)[C@@H]2NC(C)=O)O[C@@H]1COP(=O)([O-])OCC[N+](C)(C)C

Synonyms: [(Chol-P-GalNAc)-(Chol-P-GalNAc)-(Rib-ol)-P-Glc-AATGal]n-PP-undecaprenol; {[6-O-(choline-phospho)-N-acetyl-alpha-D-galactosaminyl]-(1->3)-[6-O-(choline-phospho)-N-acetyl-beta-D-galactosaminyl]-[6-O-(phosphoribitol)]-beta-D-glucosyl-(1->3)-2-acetamido-4-amino-2,4,6-trideoxy-beta-D-galactosyl}n-diphospho-ditrans,octacis-undecaprenol

MetaCyc CPD-19329

Formed in:
- (Chol-P-GalNAc)-(Chol-P-GalNAc)-(Rib-ol)-P-Glc-AATGal-PP-undecaprenol <=> 2 H+ + 2 Bactoprenyl diphosphate + CPD-19329 (rxn40792)
- 2 (Chol-P-GalNAc)-(Chol-P-GalNAc)-(Rib-ol)-P-Glc-AATGal-PP-undecaprenol <=> H+ + Bactoprenyl diphosphate + CPD-19329 (rxn57893)
Consumed in:
- UDP-GalNAc + CPD-19329 <=> UDP + H+ + CPD-19337 (rxn42071)